C1QA (Homo sapiens): relations recorded in Comparative Toxicogenomics Database
Pathway Commons computed the links between genes from records about chemicals. Many just mean that two genes share a chemical or a treatment in the cited papers.

C1QA has its expression controlled by PPARA [PMID 19710929].
C1QA is affected by 2,3,7,8-tetrachlorodibenzodioxine [PMID 16960034, 20044593, 32109520]; 2,4,6-tribromophenol [PMID 31675489]; 2,4-dibromophenyl 2,4,6-tribromophenyl ether [PMID 31675489]; 3,3',4,4',5-pentachlorobiphenyl [PMID 23146750]; aflatoxin B1 [PMID 30157460]; benzo[a]pyrene [PMID 27901495]; bis(2-ethylhexyl) phthalate [PMID 31163220]; bisphenol A [PMID 31675489]; medroxyprogesterone acetate [PMID 20843944]; methcathinone [PMID 22303338]; nickel sulfate [PMID 25673294]; pirinixic acid [PMID 19710929]; testosterone enanthate [PMID 17440010]; valproic acid [PMID 29154799].
C1QA is in a complex with C1QB [PMID 938474, 14681455, 18250442, 20548024, 22536204, 26489954 and 4 more]; C1QC [PMID 938474, 14681455, 18250442, 20548024, 22536204, 26489954 and 4 more].